Pathway figure: Two-Faced Role of Autophagy in Endometrial Cancer
Paper: The Two-Faced Role of Autophagy in Endometrial Cancer. Tomohiko Fukuda, et al. Front Cell Dev Biol. 2022;10:839416. PMC9008213, F2
Automatic matches of the figure's words to Homo sapiens gene names (unchecked): MTOR, ATG4C, ULK4, TP53

Caption: Relationship between autophagy and endometrial cancer. (A). Endometrial carcinogenesis and autophagy. Frequent mutations of autophagy-related genes and activation of PI3K/AKT/mTOR pathway, which result in autophagy attenuation, are observed in endometrial cancer. Autophagy attenuation may lead to type 1 endometrial carcinogenesis, indicating a potential tumor-suppressive role of autophagy inducers such as calorie restriction, exercise, and metformin. In contrast, type 2 endometrial cancer develops from atrophic endometrium due to TP53 mutation, which triggers an increase in p16 increase and autophagy. (B). Endometrial cancer development and autophagy. Cytotoxic chemotherapy fails to kill cancer stem cells (CSCs) with increased autophagy, leading to cancer relapse. However, autophagy inhibitors can efficiently eliminate CSCs.
